MNXR109178: reaction in the MetaNetX namespace

Reaction: biocytin (MNXM2981) + 2 Peptide (MNXM729064) = Holo-[carboxylase] (MNXM96075) + 2 H2O (WATER)
Not balanced or not checked.
Compounds:
- biocytin (MNXM2981; chebi:195545), C16H28N4O4S, charge 0, SMILES [NH3+][C@@H](CCCCNC(=O)CCCC[C@@H]1SC[C@@H]2NC(=O)N[C@@H]21)C(=O)[O-]
- Peptide (MNXM729064; keggC:C00012), C4H6N2O3*2, charge 0, SMILES [*]C(N)C(=O)NC([*])C(=O)O
- Holo-[carboxylase] (MNXM96075; keggC:C06250), C17H27N5O4S*2, charge 0, SMILES [*]NC(=O)[C@H](CCCCNC(=O)CCCC[C@@H]1SCC2NC(=O)NC21)NC([*])=O
- H2O (WATER; mnx:WATER), H2O, charge 0, SMILES [H]O[H]
EC numbers: 3.4.-.-

The same reaction in each source database:
- KEGG R04869: Biocytin + 2 Peptide <=> Holo-[carboxylase] + 2 H2O
